A drug

Properties
Formula: C10H8O10S2
Exact mass: 351.9559
Mol weight: 352.30

Efficacy
Hemostatic

Name of this drug: Sulmarin (USAN/INN)
KEGG drug D05965
Also called: Idro P2 (TN)

Cross-references
CAS: 29334-07-4
PubChem: 47207623
LigandBox: D05965
NIKKAJI: J20.365C
